d-CCPene
Type: synthetic organic

Targets:
- GluN2A [GRIN2A] (antagonist, selective; human; GluN2A = GluN2B > GluN2C = GluN2D)
- GluN2B [GRIN2B] (antagonist, selective; human; GluN2A = GluN2B > GluN2C = GluN2D)
- GluN2C [GRIN2C] (antagonist, selective; human; GluN2A = GluN2B > GluN2C = GluN2D)
- GluN2D [GRIN2D] (antagonist, selective; human; GluN2A = GluN2B > GluN2C = GluN2D)